Curated chemical-gene interactions, Comparative Toxicogenomics Database
Organism: Homo sapiens

The compound results in decreased activity of protein:
- ABCB1, CYP3A4, UGT1A6 (PMID 20041016)

Compound: phloxine (MeSH C085059)
